Organism: Homo sapiens

Complexes listed under this subunit:
[this subunit] x6 [PDB; PDB:7us2, PDB:7xbk]

Subunit: CLPB